A biosynthetic gene cluster
Organism: Cyanobium sp. LEGE 06113 (NCBI taxon 1297573)
Biosynthetic class: PKS
Locus: MH824152.1
Annotation: completeness unknown, quality questionable.

Genes, in cluster order
- QBC65474.1: phosphate ABC transporter permease subunit PstC
- QBC65475.1: ABC-type phosphate transport system protein
- QBC65478.1: SAM-dependent methyltransferase. predicted role: other
- QBC65479.1: flavin-dependent oxidoreductase. predicted role: biosynthetic, additional
- QBC65480.1: type III polyketide synthase. predicted role: biosynthetic; domains Chal_sti_synt_N, Chal_sti_synt_C
- QBC65476.1: PAP-fibrillin
- QBC65477.1: beta-lactamase. predicted role: biosynthetic, additional

References: PMID 30715888

This cluster makes hierridin B, hierridin C (MIBiG BGC0001962).

Compounds
- hierridin B: C23H40O3, 364.2977 Da; SMILES CCCCCCCCCCCCCCCC1=C(C(=CC(=C1)OC)OC)O; database ids pubchem:10021709
- hierridin C